Cytokine-mediated cascade associated with chemotherapy-induced cognitive dysfunction
Chemobrain: A critical review and causal hypothesis of link between cytokines and epigenetic reprogramming associated with chemotherapy. Xiao-Min Wang, et al. Cytokine. ;72(1):86-96. PMC4750385, F1

Schematic representation of cytokine-mediated cascade associated with chemotherapy-induced cognitive dysfunction. Peripheral released cytokines can access the brain to initiate local release of cytokines (TNF-α, IL-1β, IL-6, and IFN-α) and chemokines (MCP-1) by following mechanisms: (1) passive crossing through the leaky regions in the blood–brain-barrier at circumventricular organs; (2) active transporting cross the blood–brain-barrier; (3) stimulating the HPA axis independently or synergistically by directly binding to the receptors expressed in the HPA axis or indirectly through affecting the secretion of ACTH from the hypothalamus, ACTH from the pituitary or glucocorticoids from the adrenal cortex; and (4) stimulation of endothelial cells and perivascular macrophages, monocytes and T cells in the brain to produce similar local cytokines/chemokines. To respond to the local released cytokines/chemokines, microglia, astrocytes, oligodendrocytes and neurons in the brain produce even more the similar types of cytokines/chemokines which in turn to influence neuronal neurotransmitters and integrity through (1) oxidative stress pathways to increase ROS and RNS (reactive oxygen and nitrogen species), which affect the synthesis of monoamines; (2) P38 MAPKs pathway to interfere with serotonin and dopamine transports (5-HTT/DAT) function; (3) affecting glutamate system by activation of IDO – QUIN – NMDAR/EAAT to lead to neuronal excitotoxicity; and finally (4) BDNF (brain derived neurotrophic factor) and TrkB pathway to negatively affect neurogenesis and neuroplasticity. All the pathways either working alone or synergistically contribute to the development of cognitive decline after chemotherapy exposure in cancer patients.

Text mining of the figure suggests these Homo sapiens genes: IFNW1, IFNA1, IFNK, IFNB1, HPSE, TGFB2, IL1B, CCL2, IFNA13, IL1A, IFNA6, IFNA2, IFNA4, IFNA5, IFNA7, IFNA8, IFNA10, IFNA21, CXCL13, CXCL1, CXCL2, CXCL3, MAPK12, MAPK14, MAPK11, MAPK13, TGFB1, TGFB3, TNF, NTRK2, CXCL14, SLC6A4, BDNF, CXCL11, CXCL5, CXCL12, CXCL8, IL2, IL6, PF4, PPBP, CXCL10, CXCL9, IFNA17, IFNA14, IFNA16, CXCL6
